RHEA:35967: fumitremorgin C monooxygenase

Enzyme classification: EC 1.14.14.119, fumitremorgin C monooxygenase
Equation: fumitremorgin C + 2 reduced [NADPH--hemoprotein reductase] + 2 O2 = 12alpha,13alpha-dihydroxyfumitremorgin C + 2 oxidized [NADPH--hemoprotein reductase] + 2 H2O + 2 H(+)
Left side:
- fumitremorgin C: CHEBI:72763; formula C22H25N3O3, charge 0; SMILES COc1ccc2c3c([nH]c2c1)[C@H](C=C(C)C)N1C(=O)[C@@H]2CCCN2C(=O)[C@@H]1C3
- 2 x reduced [NADPH--hemoprotein reductase]: GENERIC:11964; reactive part FMNH2 (CHEBI:57618)
- 2 x O2 [dioxygen]: CHEBI:15379; formula O2, charge 0; SMILES O=O
Right side:
- 12alpha,13alpha-dihydroxyfumitremorgin C [12,13-dihydroxyfumitremorgin C]: CHEBI:72764; formula C22H25N3O5, charge 0; SMILES COc1ccc2c3c([nH]c2c1)[C@H](C=C(C)C)N1C(=O)[C@@H]2CCCN2C(=O)[C@]1(O)[C@H]3O
- 2 x oxidized [NADPH--hemoprotein reductase]: GENERIC:11965; reactive part FMN (CHEBI:58210)
- 2 x H2O [water]: CHEBI:15377; formula H2O, charge 0; SMILES O
- 2 x H(+) [hydron]: CHEBI:15378; formula H, charge 1; SMILES [H+]
Reaction SMILES (left to right): [H][C@@]12CCCN1C(=O)[C@]1([H])C/C3=C(/NC4=CC(OC)=CC=C43)[C@H](C=C(C)C)N1C2=O.CC1=C(C)C=C2C(=C1)NC1=C(NC(=O)NC1=O)N2C[C@H](O)[C@H](O)[C@H](O)COP(=O)([O-])[O-].CC1=C(C)C=C2C(=C1)NC1=C(NC(=O)NC1=O)N2C[C@H](O)[C@H](O)[C@H](O)COP(=O)([O-])[O-].O=O.O=O>>[H][C@@]12CCCN1C(=O)[C@]1(O)[C@@H](O)/C3=C(/NC4=CC(OC)=CC=C43)[C@H](C=C(C)C)N1C2=O.CC1=C(C)C=C2C(=C1)/N=C1/C(=O)[N-]C(=O)N=C1N2C[C@H](O)[C@H](O)[C@H](O)COP(=O)([O-])[O-].CC1=C(C)C=C2C(=C1)/N=C1/C(=O)[N-]C(=O)N=C1N2C[C@H](O)[C@H](O)[C@H](O)COP(=O)([O-])[O-].[H]O[H].[H]O[H].[H+].[H+]
Status: approved, chemically balanced.
Cross-references: MetaCyc RXN-14414; KEGG R10414

Enzymes curated in Swiss-Prot (3 proteins, 3 organisms):
- Aspergillus fumigatus (Neosartorya fumigata): ftmG, Fumitremorgin C monooxygenase ftmG (B9WZX6; experimental; PMID:19226505, PMID:24121553)
- Aspergillus fumigatus (strain ATCC MYA-4609 / CBS 101355 / FGSC A1100 / Af293) (Neosartorya fumigata): ftmG, Fumitremorgin C monooxygenase ftmG (Q4WAX0; experimental; PMID:19226505, PMID:24121553)
- Aspergillus fischeri (strain ATCC 1020 / DSM 3700 / CBS 544.65 / FGSC A1164 / JCM 1740 / NRRL 181 / WB 181) (Neosartorya fischeri): ftmG, Fumitremorgin C monooxygenase ftmG (A1DA65; by similarity)

Literature: PMID:19226505
